zeaxanthin-β-D-diglucoside biosynthesis

Organisms with evidence: Pantoea agglomerans
Source: MetaCyc
The source copy stores no step order; order and directions below are inferred from shared metabolites.

Identifier: PWY-6288
Synonyms: zeaxanthin-β-D-diglucoside biosynthesis
Pathway class: Glycosylation
Expected taxonomic range: Bacteria

Reactions in order:
1. UDP-α-D-glucose + zeaxanthin => H+ + zeaxanthin-β-D-glucoside + UDP (EC 2.4.1.276; RXN-10672)
   enzyme: zeaxanthin glucosyltransferase [Pantoea agglomerans], encoded by crtX (Q47843); located in membrane
2. UDP-α-D-glucose + zeaxanthin-β-D-glucoside => H+ + zeaxanthin bis(β-D-glucoside) + UDP (EC 2.4.1.276; RXN-10673)
   enzyme: zeaxanthin glucoside glucosyltransferase [Pantoea agglomerans], encoded by crtX (Q47843); located in membrane

Genes (1): crtX
